MNXR147804: (3R)-3-Hydroxyacyl-[acyl-carrier-protein]:NAD+ oxidoreductase

Reaction: NADH (MNXM10) + a 3-oxoacyl-[acyl-carrier protein] (MNXM7099) = (R)-3-Hydroxyacyl-[acyl-carrier protein] (MNXM738489) + NAD(+) (MNXM8)
Not balanced or not checked.
Compounds:
- NADH (MNXM10; chebi:57945), C21H27N7O14P2, charge -2, SMILES NC(=O)C1=CN([C@@H]2O[C@H](COP(=O)([O-])OP(=O)([O-])OC[C@H]3O[C@@H](N4C=NC5=C4N=CN=C5N)[C@H](O)[C@@H]3O)[C@@H](O)[C@H]2O)C=CC1
- a 3-oxoacyl-[acyl-carrier protein] (MNXM7099; metacycM:B-KETOACYL-ACP), C18H28N3O10PS*3, charge -1, SMILES [*]CC(=O)CC(=O)SCCNC(=O)CCNC(=O)[C@H](O)C(C)(C)COP(=O)([O-])OC[C@H](N[*])C([*])=O
- (R)-3-Hydroxyacyl-[acyl-carrier protein] (MNXM738489; seedM:cpd11836)
- NAD(+) (MNXM8; chebi:57540), C21H26N7O14P2, charge -1, SMILES NC(=O)C1=CC=C[N+]([C@@H]2O[C@H](COP(=O)([O-])OP(=O)([O-])OC[C@H]3O[C@@H](N4C=NC5=C4N=CN=C5N)[C@H](O)[C@@H]3O)[C@@H](O)[C@H]2O)=C1
EC numbers: 1.1.1.212 (3-oxoacyl-[acyl-carrier-protein] reductase (NADH))

The same reaction in each source database:
- ModelSEED rxn06236 ((3R)-3-Hydroxyacyl-[acyl-carrier-protein]:NAD+ oxidoreductase; (3R)-3-hydroxyacyl-[acyl-carrier protein]:NAD+ oxidoreductase; (3R)-3-hydroxyacyl-[acyl-carrier-protein]:NAD+ oxidoreductase; 3-oxoacyl-[acyl carrier protein] (reduced nicotinamide adenine dinucleotide) reductase; 3-oxoacyl-[acyl-carrier-protein] reductase (NADH); R02766): NAD + (R)-3-Hydroxyacyl-[acyl-carrier protein] = NADH + H+ + 3-Oxoacyl-[acyl-carrier protein]
